KLF1: pathway-derived functional interactions
Reactome functional interaction network. Organism: Homo sapiens.

KLF1 is acted on by [expression control] ATF3, BATF, CEBPB, CTCF, CTCFL, E2F6, EBF1, EGR1, EP300, FOS, FOSL1, FOSL2, GATA1, GATA2, HDAC2, HNF4A, JUN, JUNB, JUND, MAFK, MAX, MXI1, MYC, PAX5, POU2F2, RAD21, RFX5, SIN3A, SMARCC1, SP1, SPI1, TAL1, TBP, TCF12, TCF7L2, USF1.